Organism: Homo sapiens

Regulation collected from pathway and interaction resources:
1. CSNK2A1 (Casein kinase II subunit alpha) inhibits [this gene product] [SIGNOR; PMID 21149568]
2. ROCK1 (Rho-associated protein kinase 1) activates [this gene product] [SIGNOR; PMID 23052206]

Intercellular roles and location: intracellular

Target: FHOD3
Identifier: Q2V2M9
Protein name: FH1/FH2 domain-containing protein 3